Layered network between muromonab and myasthenia gravis (MG)
Construction of an miRNA-regulated drug-pathway network reveals drug repurposing candidates for myasthenia gravis. Yuze Cao, et al. Int J Mol Med. 2017 Feb;39(2):268-278. PMC5358695, F7

Layered network between muromonab and myasthenia gravis (MG). Diamond indicates drug, circles indicate drug target genes, rectangles indicate the MG risk pathways, and hexagons indicate MG risk genes that regulate the MG risk pathway. Many MG risk genes carry validated miRNA targets.

Text mining of the figure suggests these Homo sapiens genes: CD28, BRAF, FCGR2A, HRAS, BAX, CTLA4, CD86, IL10, FCGR2B, FCGR3A, PDCD1, CR2, IL2, FCGR2C, IL4R, IL2RA, GZMB, MAPK14, IL4, HLA-DRB3, HLA-C, ICOS, IL6, CD247, MIR421, CD3G, KRAS, TNF, HLA-B, CD3D, HLA-A, CD3E, FAS, HLA-DRA
